Calpain 2
Bos taurus, CORUM

Synonyms: m-Calpain
Functions: proteolysis
Cell line: myocardial cells
Purification: coimmunoprecipitation
Reference: PMID 8886026

Subunits (2):
- CAPN2 (calpain 2): Calpain-2 catalytic subunit
- CAPNS1 (calpain small subunit 1): Calpain small subunit 1
